rps29 (ZFIN:ZDB-GENE-040622-5)
GO-CAM causal activity model. Organism: Danio rerio.

Annotated activities:
- rps29 acts causally upstream of or within erythrocyte development [mutant phenotype: PMID 22120640]
- rps29 acts causally upstream of or within chordate embryonic development [mutant phenotype: PMID 17183665]
- rps29 acts causally upstream of or within erythrocyte differentiation [mutant phenotype: PMID 24829207]
- rps29 acts causally upstream of or within vasculogenesis [mutant phenotype: PMID 19332767]
- rps29 acts causally upstream of or within hematopoietic stem cell differentiation [mutant phenotype: PMID 19332767]
- rps29 acts causally upstream of or within intrinsic apoptotic signaling pathway by p53 class mediator [mutant phenotype: PMID 22120640]
- rps29 acts causally upstream of or within angiogenesis [mutant phenotype: PMID 19332767]
- rps29 acts causally upstream of or within regulation of cell cycle [mutant phenotype: PMID 15138505]